MNXR176547: RXN-12993.c

Reaction: CO2 (MNXM13) + 3-oxo-eicosatrienoyl [acp] (MNXM484498) + ACP (MNXM740696) = a linolenoyl [acp] (MNXM490904) + Malonyl-acyl-carrierprotein- (MNXM731940)
Not balanced or not checked.

The same reaction in each source database:
- ModelSEED rxn23296 (RXN-12993.c): Malonyl-acyl-carrierprotein- + a linolenoyl [acp] = CO2 + ACP + 3-oxo-eicosatrienoyl [acp]
